Enzyme: Deleted entry
EC 1.2.3.11
Class: Oxidoreductases > Acting on the aldehyde or oxo group of donors > With oxygen as acceptor

## Comment
* Deleted entry: retinal oxidase. Now included with EC 1.2.3.1, aldehyde oxidase

## History
* EC 1.2.3.11 created 1990, modified 2002, deleted 2011
